Gcnt3: innate immunity interactions
Curated in InnateDB. Organism: Mus musculus.

- Stat4 interacts with Gcnt3 (transcriptional regulation; Gcnt3 dna). chromatin immunoprecipitation array, CD4-positive helper T cell, PMID 19710469